Data on one enzyme class from the literature (BRENDA) (part 3 of 4)
Reaction: ATP + 5'-dephospho-DNA = ADP + 5'-phospho-DNA
Stability in Rattus norvegicus: ATP protects against heat denaturation and tryptic digestion [Habraken 1988]; protection against heat inactivation by ATP or 5'-OH-DNA at low and moderately high NaCl concentrations [Fejes 1980]
Storage in Rattus norvegicus: 0-4°C, stable for at least 1 week [Teraoka 1975]; -20°C, 10 mM Na2HPO4, pH 7.4, 50% v/v glycerol, 1 mM DTT, 0.001 mM ATP, stable for 2 months [Bosdal 1985]
Purification in Rattus norvegicus: 39fold [Habraken 1988]; 261fold [Teraoka 1975]; over 1875fold, to homogeneity [Bosdal 1985]; partial, 960fold [Levin 1976]; 10860fold, to near homogeneity [Karimi-Busheri 1997]
Application in Rattus norvegicus: synthesis (due to reversibility of the reaction, the bacteriophage can be utilized for exchange of labeled phosphate groups between 2 substrates) [Maunders 1993, Pheiffer 1979]
Natural substrates and products in Bos taurus: ATP + 5'-dephospho-DNA -> ADP + 5'-phospho-DNA [Maunders 1993, Tamura 1981, Austin 1978]; ATP + 5'-dephospho-DNA -> ADP + 5'-phospho-DNA (involved in repair of DNA single strand breaks) [Karimi-Busheri 1997]
Substrates and products in Bos taurus: ATP + 5'-dephospho-DNA -> ADP + 5'-phospho-DNA (double stranded DNA) [Maunders 1993, Austin 1978]; ATP + 5'-dephospho-DNA -> ADP + 5'-phospho-DNA (single stranded DNA) [Maunders 1993, Austin 1978, Karimi-Busheri 1997]; ATP + 5'-dephospho-RNA -> ADP + 5'-phospho-RNA (no activity) [Maunders 1993, Tamura 1981]; ATP + 5'-dephospho-RNA -> ADP + 5'-phospho-RNA (low activity) [Maunders 1993]; ATP + synthetic oligonucleotide -> ADP + oligonucleotide 5'-phosphate [Maunders 1993]; CTP + 5'-dephospho-DNA -> CDP + 5'-phospho-DNA [Maunders 1993]; GTP + 5'-dephospho-DNA -> GDP + 5'-phospho-DNA [Maunders 1993]; enzyme also has DNA 3'-phosphatase activity [Maunders 1993, Karimi-Busheri 1997]; ATP + synthetic oligonucleotide -> ADP + oligonucleotide 5'-phosphate (no activity with poly(A)) [Tamura 1981]; ATP + 5'-dephospho-RNA -> ADP + 5'-phospho-RNA (phosphorylated at a much lower rate than DNA) [Austin 1978]; ATP + 5'-dephospho-DNA -> ADP + 5'-phospho-DNA [Prinos 1995]; ATP + nucleoside-3'-monophosphate -> ADP + nucleoside-3',5'-diphosphate (no activity with thymidine 3'-monophosphate) [Prinos 1995]; ATP + oligo (dT)25 -> ? [Prinos 1995]; ATP + synthetic oligonucleotide -> ADP + oligonucleotide 5'-phosphate (oligo (dT)25) [Prinos 1995]; substrate specificity [Prinos 1995, Karimi-Busheri 1997]; no activity with thymidine 3'-monophosphate [Prinos 1995]; no 3'-phosphatase activity [Prinos 1995]; ATP + 5'-dephospho-DNA -> ADP + 5'-phospho-DNA (minimal length of the substrate is 7-8 nucleotides, optimal size is more than 18 nucleotides in length) [Karimi-Busheri 1997]; ATP + 5'-dephospho-DNA -> ADP + 5'-phospho-DNA (no preference for overhanging 5'-ends) [Karimi-Busheri 1997]; ATP + 5'-dephospho-DNA -> ADP + 5'-phospho-DNA (specific for DNA) [Karimi-Busheri 1997]; ATP + 5'-dephospho-DNA -> ADP + 5'-phospho-DNA (micrococcal-nuclease-treated calf thymus DNA) [Karimi-Busheri 1997]; ATP + synthetic oligonucleotide -> ADP + oligonucleotide 5'-phosphate (low activity with homopolymers such as oligo(dA)24 and oligo(dT)24) [Karimi-Busheri 1997]
Cofactors in Bos taurus: ATP (dependent on) [Maunders 1993, Tamura 1981, Austin 1978, Prinos 1995, Karimi-Busheri 1997]; CDP [Maunders 1993]; CTP [Maunders 1993]; GDP [Maunders 1993]; GTP [Maunders 1993]
Metals and ions in Bos taurus: K+ [Maunders 1993]; Mg2+ (required) [Maunders 1993, Tamura 1981]; Mg2+ (optimal concentration is 10 mM) [Maunders 1993, Tamura 1981]; Mn2+ [Maunders 1993]; K+ (KCl slightly stimulates) [Tamura 1981]; divalent cations (absolutely required) [Austin 1978]; Mg2+ (Mg2+ or Mn2+ effective in activation) [Austin 1978]; Mn2+ (optimal concentration: 10 mM) [Austin 1978]; Mn2+ (Mg2+ or Mn2+ effective in activation) [Austin 1978]; Zn2+ (less effective) [Austin 1978]; Mg2+ (stimulates) [Prinos 1995]; Mg2+ (best at 1 mM) [Prinos 1995]; Mg2+ [Karimi-Busheri 1997]
Activators (+) in Bos taurus: polyamines (stimulate) [Maunders 1993]; spermidine [Maunders 1993]; polyamines (stimulate at suboptimal Mg2+ concentration) [Tamura 1981]; spermidine (3-4fold activation, activates by lowering the Km for Mg2+ and enhancing Vmax, optimal at 10-15 mM) [Tamura 1981]; spermine (activates 3-4fold at 2 mM) [Tamura 1981]; dithiothreitol (54% remaining activity without DTT) [Prinos 1995]
Inhibitors (-) in Bos taurus: diphosphate [Maunders 1993]; KCl [Maunders 1993]; NaCl [Maunders 1993]; phosphate [Maunders 1993]; ammonium sulfate (about 75% inhibition at 10 mM) [Tamura 1981]; diphosphate (weak) [Tamura 1981]; p-chloromercuribenzoate (reversible) [Tamura 1981]; sulfate (weak) [Tamura 1981]; AgNO3 (complete inhibition at 0.3 mM) [Austin 1978]; ammonium sulfate (80% inhibition at 30 mM) [Austin 1978]; CTP (more than 90% inhibition at 0.3 mM) [Austin 1978]; dATP (more than 95% inhibition at 0.3 mM) [Austin 1978]; dCTP (80% inhibition at 0.3 mM) [Austin 1978]; Dextran sulfate [Austin 1978]; dGTP (more than 95% inhibition at 0.3 mM) [Austin 1978]; diphosphate (97% inhibition at 20 mM) [Austin 1978]; dTTP (more than 95% inhibition at 0.3 mM) [Austin 1978]; GTP (more than 90% inhibition at 0.3 mM) [Austin 1978]; heparin [Austin 1978]; iodoacetate (complete inhibition at 0.3 mM) [Austin 1978]; no inhibition by agar-agar [Austin 1978]; sulfate [Austin 1978]; sulfhydryl antagonists [Austin 1978]; UTP (more than 90% inhibition at 0.3 mM) [Austin 1978]; ammonium sulfate (50% inhibition at 8.5 mM) [Prinos 1995]; diphosphate (50% inhibition at 2.2 mM) [Prinos 1995]; EDTA (complete inhibition at 25 mM) [Prinos 1995]; KCl (50% inhibition at 71 mM) [Prinos 1995]; NaCl (50% inhibition at 67 mM) [Prinos 1995]; phosphate (50% inhibition at 11 mM) [Prinos 1995]; sulfate (50% inhibition at 5.7 mM) [Prinos 1995]
Ki in Bos taurus: 5 mM for diphosphate (pH 5.5, 25°C) [Tamura 1981]; 7 mM for sulfate (pH 5.5, 25°C) [Tamura 1981]
KM in Bos taurus: 0.004 mM for ATP [Maunders 1993]; 0.004 mM for ATP (pH 5.5, 37°C) [Tamura 1981, Austin 1978]; 2.5 mM for Mg2+ (pH 5.5, 37°C) [Tamura 1981]; 0.008 mM for oligo (dT)25 (polymin P precipitable enzyme, pH 7.5, 37°C) [Prinos 1995]; 0.052 mM for ATP (polymin P precipitable enzyme, pH 7.5, 37°C) [Prinos 1995]
Specific activity in Bos taurus: 0.0167 µmol/min/mg (purified enzyme) [Tamura 1981]; 0.0043 µmol/min/mg (purified enzyme) [Austin 1978]; 0.0002 µmol/min/mg (purified, polymin P precipitable enzyme, pH 5.5, 37°C) [Prinos 1995]; 0.0012 µmol/min/mg (purified enzyme) [Karimi-Busheri 1997]
Source tissue in Bos taurus: liver [Maunders 1993, Karimi-Busheri 1997]; thymus [Maunders 1993, Tamura 1981, Austin 1978, Prinos 1995, Karimi-Busheri 1997]
Subunits in Bos taurus: monomer (1 * 54000, SDS-PAGE) [Tamura 1981]; monomer (1 * 70000-75000, SDS-PAGE) [Austin 1978]; x * 61000-62000, SDS-PAGE [Karimi-Busheri 1997]
Molecular weight in Bos taurus: 54000 Da (1 * 54000, SDS-PAGE) [Tamura 1981]; 56000 Da (gel filtration) [Tamura 1981]; 70000 Da (gel filtration, sucrose density gradient centrifugation) [Austin 1978]; 72000 Da (sucrose density gradient centrifugation) [Prinos 1995]
pH optimum in Bos taurus: 5.5 (sharp maximum) [Tamura 1981]; 5.5 [Austin 1978]; 7-9 (polymin P precipitable enzyme) [Prinos 1995]; 5.5 (assay at) [Karimi-Busheri 1997]; 6 [Karimi-Busheri 1997]
pH range in Bos taurus: 5-7 (pH 5: about 5% of activity maximum, pH 7: about 30% of activity maximum) [Austin 1978]
Temperature optimum in Bos taurus: 37 °C [Maunders 1993]; 25-30 °C [Tamura 1981]; 37 °C (assay at) [Austin 1978, Prinos 1995, Karimi-Busheri 1997]
pI in Bos taurus: 8.5 [Karimi-Busheri 1997]
Thermal stability in Bos taurus: 25 °C (marked temperature lability in absence of substrate) [Maunders 1993]
Storage in Bos taurus: 0°C, stable for at least 1 month [Tamura 1981]; 0°C, partially purified enzyme, 50 mM Tris-HCl, pH 7.5, 30 mM NaCl, 0.5 mM DTT, 0.5 mM EDTA, on ice, stable for several weeks [Prinos 1995]
Purification in Bos taurus: to homogeneity [Tamura 1981]; 1500fold [Austin 1978]; polymin P precipitable enzyme, 1570fold [Prinos 1995]; 6717fold, to near homogeneity [Karimi-Busheri 1997]
Reaction and mechanism in Acetivibrio thermocellus: ATP + 5'-dephospho-DNA = ADP + 5'-phospho-DNA (Asp38, as general base, activates the polynucleotide 5'-OH for its nucleophilic attack on the gamma phosphorus and Lys21 and Mg2+ stabilize the transition state, catalytic mechanism, overview) [Wang 2012]
Natural substrates and products in Acetivibrio thermocellus: ATP + 5'-dephospho-DNA -> ADP + 5'-phospho-DNA [Wang 2012]; Pnkp is a bifunctional enzyme: 2,3' cyclic phosphate and 5-OH ends are substrates for healing and sealing by Pnkp and Hen1, The 5' end is phosphorylated by the Pnkp kinase and the 2',3' cyclic phosphate is removed by the Pnkp phosphatase [Wang 2012]; ATP + 5'-dephospho-DNA <=> ADP + 5'-phospho-DNA [Das 2013b]; ATP + 5'-dephospho-RNA <=> ADP + 5'-phospho-RNA [Das 2013b]; ATP + 5'-dephospho-DNA -> ADP + 5'-phospho-DNA (the enzyme makes hydrogen bonds to the ribose 2'-hydroxyls of the 5'-terminal nucleoside, via Gln51, and the penultimate nucleoside, via Gln83) [Das 2014]
Substrates and products in Acetivibrio thermocellus: ATP + 5'-dephospho-DNA -> ADP + 5'-phospho-DNA [Keppetipola 2006a, Keppetipola 2006b]; ATP + 5'-dephospho-DNA -> ADP + 5'-phospho-DNA (substrate is a synthetic 36-mer 5'-OH DNA oligonucleotide d(CCTGTTCTTATTGGCCTCCTGGCATACCTTTTCCGG)) [Wang 2012]; the alpha and beta phosphates are engaged by a network of hydrogen bonds from Thr23 and the P-loop main-chain amides, the gamma phosphate is anchored by the lid residues Arg120 and Arg123. The P-loop lysine (Lys21) and the catalytic Mg2+ bridge the ATP beta and gamma phosphates [Wang 2012]; ADP + 5'-HO-AUCACGCUUpCp <=> ? [Das 2013b]; ATP + 5'-HO-CCGACCAACGAAGGT <=> ? [Das 2013b]; CTP + 5'-dephospho-RNA <=> CDP + 5'-phospho-RNA [Das 2013b]; dATP + 5'-dephospho-RNA <=> dADP + 5'-phospho-RNA [Das 2013b]; GTP + 5'-dephospho-RNA <=> GDP + 5'-phospho-RNA [Das 2013b]; UTP + 5'-dephospho-RNA <=> UDP + 5'-phospho-RNA [Das 2013b]
Cofactors in Acetivibrio thermocellus: ATP [Keppetipola 2006a, Keppetipola 2006b]; ATP (ATP is bound within a crescent-shaped groove formed by the P-loop (15GSSGSGKST23) and an overlying helix-loop-helix lid) [Wang 2012]
Metals and ions in Acetivibrio thermocellus: Mg2+ (required, the P-loop lysine (Lys21) and the catalytic Mg2+ bridge the ATP beta and gamma phosphates) [Wang 2012]; Mg2+ (required) [Das 2013b, Das 2014]
KM in Acetivibrio thermocellus: 0.0028 mM for 5'-HO-CCGACCAACGAAGGT (wild type enzyme, at pH 7.0 and 37°C) [Das 2013b]
kcat in Acetivibrio thermocellus: 0.072 s-1 for 5'-HO-CCGACCAACGAAGGT (wild type enzyme, at pH 7.0 and 37°C) [Das 2013b]
Function in Acetivibrio thermocellus: metabolism (the enzyme is part of the Pnkp-Hen1 RNA repair pathway, overview) [Wang 2012]; structure and mechanism of the polynucleotide kinase component of the bacterial Pnkp-Hen1 RNA repair system, the enzyme has an autonomous kinase domain, overview. Pnkp-Hen1 RNA repair pathway confers protective immunity to recurrent RNA damage [Wang 2012]
Variants in Acetivibrio thermocellus: H189D (mutation transforms enzyme into a Mn2+-dependent phosphodiesterase devoid of monoesterase activity. Phosphodiesterase activity of mutant is strictly specific for 2',3'-cyclic phosphates which it hydrolyzes to yield a 2'-NMP as the sole product) [Keppetipola 2007]; D38E (site-directed mutagenesis, the mutant shows 6% of wild-type activity) [Wang 2012]; D38N (site-directed mutagenesis, inactive mutant) [Wang 2012]; K21Q (site-directed mutagenesis, the mutant shows 100fold reduced activity compared to the wild-type enzyme) [Wang 2012]; K21R (site-directed mutagenesis, the mutant shows 15fold reduced activity compared to the wild-type enzyme) [Wang 2012]; K95A (site-directed mutagenesis, inactive mutant, the phenotype is benign) [Wang 2012]; R41K (site-directed mutagenesis, the mutant shows about 65% reduced activity compared to the wild-type enzyme) [Wang 2012]; R41Q (site-directed mutagenesis, the mutant shows 100fold reduced activity compared to the wild-type enzyme) [Wang 2012]; S22T (site-directed mutagenesis, the mutant shows unaltered activity compared to the wild-type enzyme) [Wang 2012]; R116A (the mutation elicits a 10fold increase in Km for ATP, but has little effect on the turnover number value leading to 83% of wild type activity) [Das 2013b]; Q51A (the mutation reduces kinase specific activity about 3fold) [Das 2014]; S37A/T80A (the double mutation reduces kinase activity 50fold) [Das 2014]; T54A (the mutation reduces kinase specific activity about 3fold) [Das 2014]; V129A (the mutation reduces kinase specific activity about 3fold) [Das 2014]
Subunits in Acetivibrio thermocellus: homodimer (crystal structure) [Wang 2012]; the protein consists of a core P-loop phosphotransferase fold embellished by a distinctive homodimerization module composed of secondary structure elements derived from the N and C termini of the kinase domain [Wang 2012]; homodimer (x-ray crystallography) [Das 2014]
pH optimum in Acetivibrio thermocellus: 7 (assay at) [Wang 2012]
Temperature optimum in Acetivibrio thermocellus: 45 °C (assay at) [Wang 2012]
Crystal structure in Acetivibrio thermocellus: kinase domain of enzyme Pnkp bound to ATP-Mg2+ or ADP-Mg2+, by hanging drop vapor diffusion, protein solution containing 0.6 mM kinase, 2 mM ATP, and 10 mM MgCl2 with an equal volume of precipitant solution containing 100 mM HEPES, pH 7.5, 200 mM MgCl2, and 30% PEG 400, 22°C, 2 days, X-ray diffraction structure determination and analysis at 2.1 A resolution [Wang 2012]; in complexes with GTP, CTP, UTP and dATP, hanging drop vapor diffusion method, using 100 mM sodium citrate, pH 5.6, 100 mM MgCl2, 16-18% (w/v) PEG-3350 [Das 2013b]; mutant enzyme D38N in complex with GTP-Mg2+ and a 5'-OH RNA oligonucleotide, hanging drop vapor diffusion method, using 100 mM sodium citrate (pH 5.0), 100 mM MgCl2, 18-24% (w/v) PEG-6000 [Das 2014]
Cloning in Acetivibrio thermocellus: expressed in Escherichia coli [Keppetipola 2006a, Keppetipola 2006b]; expression of His-tagged wild-type and mutant enzymes in Escherichia coli strain BL21(DE3) [Wang 2012]; expressed in Escherichia coli BL21(DE3) cells [Das 2013b, Das 2014]
Purification in Acetivibrio thermocellus: nickel-agarose chromatography [Keppetipola 2006a]; Ni-agarose chromatography [Keppetipola 2006b]; recombinant His-tagged wild-type and mutant enzymes from Escherichia coli strain BL21(DE3) by nickel affinity chromatography [Wang 2012]; Ni-agarose column chromatography, and gel filtration [Das 2013b]; Ni-agarose column chromatography and Superdex 200 gel filtration [Das 2014]
Natural substrates and products in Mus musculus: ATP + 5'-dephospho-DNA <=> ADP + 5'-phospho-DNA [Freschauf 2009]; PNKP function is modulated by interaction with the DNA repair scaffold proteins XRCC1 and XRCC4, which is mediated by binding of the PNKP forkhead-associated domain to phosphorylated motifs on XRCC1 and XRCC4, overview [Weinfeld 2011]; ATP + 5'-dephospho-DNA -> ADP + 5'-phospho-DNA [Schellenberg 2011]
Substrates and products in Mus musculus: ATP + 5'-dephospho-DNA -> ADP + 5'-phospho-DNA (low activity) [Sertic-Pritsos 1984]; ATP + 5'-dephospho-DNA -> ADP + 5'-phospho-DNA (micrococcal-nuclease-treated calf thymus DNA is not effectively phosphorylated) [Sertic-Pritsos 1984]; ATP + 5'-dephospho-RNA -> ADP + 5'-phospho-RNA (much more efficient as substrate than DNA) [Sertic-Pritsos 1984]; ATP + 5'-hydroxyl poly(A) -> ? [Sertic-Pritsos 1984]; ATP + synthetic oligonucleotide -> ADP + oligonucleotide 5'-phosphate (5'-hydroxyl poly(A)) [Sertic-Pritsos 1984]; [gamma-S]ATP + 5'-dephospho-RNA -> [gamma-S]ADP + 5'-phospho-RNA [Sertic-Pritsos 1984]; [gamma-S]GTP + 5'-dephospho-RNA -> [gamma-S]GDP + 5'-phospho-RNA [Sertic-Pritsos 1984]; prefers double-stranded substrates with recessed 5-termini [Bernstein 2005]
Cofactors in Mus musculus: 4-(3-bromo-8-chloro-6,11-dihydro-5H-benzo[5,6]cyclohepta[1,2-b]pyridin-11-yl)-N1-cyclohexyl-N2-[2-(1H-imidazol-4-yl)ethyl]piperazine-1,2-dicarboxamide [Sertic-Pritsos 1984]; 4-(3-bromo-8-chloro-6,11-dihydro-5H-benzo[5,6]cyclohepta[1,2-b]pyridin-11-yl)-N1-cyclohexyl-N2-[3-(1H-imidazol-4-yl)propyl]piperazine-1,2-dicarboxamide [Sertic-Pritsos 1984]; ATP [Sertic-Pritsos 1984, Freschauf 2009, Schellenberg 2011]; ATP (the ATP binding site is defined by the Walker A (P-loop) and B motifs conserved in various kinases, as well as an Asp396 that activates the 5'-OH for attack on the ATP gamma-phosphate) [Weinfeld 2011]
Metals and ions in Mus musculus: Ca2+ (about 17% of the activity with Mg2+, synergistic to Mg2+) [Sertic-Pritsos 1984]; Mg2+ (required) [Sertic-Pritsos 1984, Schellenberg 2011]; Mn2+ (no activation, 50% inhibition at 1 mM) [Sertic-Pritsos 1984]; NH4+ (slightly inhibitory) [Sertic-Pritsos 1984]; Zn2+ (no activation, inhibition in presence of Mg2+) [Sertic-Pritsos 1984]; Mg2+ [Freschauf 2009]
Activators (+) in Mus musculus: XRCC1 (mechanism underlying XRCC1-induced stimulation of PNKP, XRCC1 displaces PNKP from the reaction product, and addition of XRCC1 increases PNKP enzymatic turnover. Phosphorylation of XRCC1 by CK2 stimulates the kinase and phosphatase activities of PNKP) [Weinfeld 2011]; XRCC4 [Weinfeld 2011]
Inhibitors (-) in Mus musculus: Mn2+ (inhibition above 1 mM) [Sertic-Pritsos 1984]; NH4+ (weak inhibition) [Sertic-Pritsos 1984]; sulfate (weak) [Sertic-Pritsos 1984]; Zn2+ (inhibition in presence of Mg2+) [Sertic-Pritsos 1984]; 2-(1-hydroxyundecyl)-1-(4-nitrophenylamino)-6-phenyl-6,7a-dihydro-1H-pyrrolo[3,4-b]pyridine-5,7(2H,4aH)-dione (A12B4C3) [Freschauf 2009]; productive engagement of a 3'-phosphate terminus may block access of a 5'-hydroxyl to the kinase active site [Schellenberg 2011]
KM in Mus musculus: 0.0036 mM for 5'-hydroxyl poly(A) (pH 8.4, 37°C) [Sertic-Pritsos 1984]; 0.22 mM for [gamma-S]ATP (pH 8.4, 37°C) [Sertic-Pritsos 1984]; 0.53 mM for [gamma-S]GTP (pH 8.4, 37°C) [Sertic-Pritsos 1984]
Specific activity in Mus musculus: 0.0007 µmol/min/mg (partially purified enzyme, substrate RNA) [Sertic-Pritsos 1984]
Function in Mus musculus: molecular architecture of the enzyme, overview. The mammalian enzyme preferentially phosphorylates 5'-hydroxyl termini within nicked, gapped or DSBs with single-stranded 3' overhanging ends, whereas single-stranded 5'-termini or blunt double-stranded ends are phosphorylated less efficiently. The selective recognition of the larger, double-stranded DNA substrates is effected by a broad DNA recognition groove composed of two distinct positively charged surfaces. Mechanisms of single-strand break and double-strand break repairs, and base excision repair, overview [Weinfeld 2011]; physiological function (polynucleotide kinase/phosphatase is an essential enzyme for the repair of damaged DNA termini. PNKP possesses both 5'-kinase and 3'-phosphatase activities that are frequently required for processing of single- and double-strand break termini) [Weinfeld 2011]; PNK domain architecture, overview [Schellenberg 2011]; physiological function (bifunctional polynucleotide kinase/phosphatase contains both DNA 5'-kinase and 3'-phosphatase activities required for restoration of 3'-hydroxyls and 5'-phosphates needed to seal the broken DNA. Cellular DNA is constantly assaulted by ionizing radiation and reactive oxygen species. This damage, along with the products of some DNA repair enzymes, may contain 5' hydroxyls or 3' phosphates. These are converted by PNK to 5' phosphates and 3' hydroxyls, which are required for DNA polymerases and DNA ligases to complete repair of the damaged DNA. Productive engagement of a 3'-phosphate terminus may block access of a 5'-hydroxyl to the kinase active site) [Schellenberg 2011]; physiological function (mice with PNKP inactivation in neural progenitors manifest neurodevelopmental abnormalities and postnatal death. The phenotype involves defective base excision repair and nonhomologous end-joining. Mice homozygous for the T424GfsX48 frame-shift allele are lethal embryonically, and attenuated PNKP levels akin to microcephaly with seizures syndrome show general neurodevelopmental defects. Directed postnatal neural inactivation of PNKP affects specific subpopulations including oligodendrocytes) [Shimada 2015]
Source tissue in Mus musculus: cell suspension culture (L-cells) [Sertic-Pritsos 1984]; L-cell [Sertic-Pritsos 1984]
Subunits in Mus musculus: monomer (1 * 93000, SDS-PAGE) [Sertic-Pritsos 1984]; strcuture has three compact domains with kinase domain at the C-terminus [Bernstein 2005]; PNKP is a multi-domain enzyme that consists of an N-terminal forkhead-associated domain and a C-terminal catalytic domain composed of fused phosphatase and kinase subdomains. The forkhead-associated domain is linked to the catalytic domain through a flexible polypeptide segment and acts to selectively bind acidic casein kinase 2-phosphorylated regions in XRCC1 and XRCC4, which are key scaffolding proteins in the repair of DNA single and double strand breaks, respectively. Two catalytic active sites are positioned on the same side of the protein [Weinfeld 2011]; separate kinase and phosphatase catalytic activities are located in two halves of an interconnected bilobed catalytic domain that is flexibly linked to an aminoterminal phosphoprotein-binding forkhead-associated domain [Schellenberg 2011]
Molecular weight in Mus musculus: 93000 Da (1 * 93000, SDS-PAGE) [Sertic-Pritsos 1984]; 96000 Da (gel filtration, native PAGE) [Sertic-Pritsos 1984]
pH optimum in Mus musculus: 5.5 (substrate DNA) [Sertic-Pritsos 1984]; 9 (substrate RNA) [Sertic-Pritsos 1984]; 7.4 (activity assay) [Freschauf 2009]
pH range in Mus musculus: 7.5-9.4 (pH 7.5: about 50% of activity maximum, pH 8.4 and pH 9.4: about 85% of activity maximum) [Sertic-Pritsos 1984]
Temperature optimum in Mus musculus: 37 °C (assay at) [Sertic-Pritsos 1984]; 37 °C (activity assay) [Freschauf 2009]
pI in Mus musculus: 4.8 [Sertic-Pritsos 1984]
Crystal structure in Mus musculus: crystal structure determination and analysis [Weinfeld 2011]; inactivated PNK mutant protein with several 3'-phosphorylated DNAs of different sequence bound in the phosphatase active site [Schellenberg 2011]
Purification in Mus musculus: partial, 35fold [Sertic-Pritsos 1984]
Natural substrates and products in Escherichia phage T2: ATP + 5'-dephospho-DNA -> ADP + 5'-phospho-DNA [Maunders 1993, Novogrodsky 1966a, Novogrodsky 1966b]
Substrates and products in Escherichia phage T2: ATP + 5'-dephospho-RNA -> ADP + 5'-phospho-RNA [Maunders 1993, Novogrodsky 1966b]; ATP + nucleoside-3'-monophosphate -> ADP + nucleoside-3',5'-diphosphate [Maunders 1993, Novogrodsky 1966b]; CTP + 5'-dephospho-DNA -> CDP + 5'-phospho-DNA [Maunders 1993, Novogrodsky 1966b]; GTP + 5'-dephospho-DNA -> GDP + 5'-phospho-DNA [Maunders 1993, Novogrodsky 1966b]; UTP + 5'-dephospho-DNA -> UDP + 5'-phospho-DNA [Maunders 1993, Novogrodsky 1966b]; ATP + 2'(3')-ribonucleotides -> ? (no activity with 2'(3')-AMP and 2'(3')-CMP) [Novogrodsky 1966a]; ATP + 5'-dephospho-DNA -> ADP + 5'-phospho-DNA (micrococcal-nuclease-treated calf thymus DNA) [Novogrodsky 1966a]; ATP + 5'-dephospho-RNA -> ADP + 5'-phospho-RNA (soluble and ribosomal RNA of Escherichia coli) [Novogrodsky 1966a]; ATP + 5'-dephospho-RNA -> ADP + 5'-phospho-RNA (synthetic polynucleotides) [Novogrodsky 1966a]; ATP + 2'(3')-ribonucleotides -> ? (no activity with (2')-AMP) [Novogrodsky 1966b]; substrate specificity [Novogrodsky 1966b]; no activity with adenosine, nucleotides, and 5'-mononucleotides [Novogrodsky 1966b]
Cofactors in Escherichia phage T2: ATP (dependent on) [Maunders 1993, Novogrodsky 1966a, Novogrodsky 1966b]; CDP [Maunders 1993, Novogrodsky 1966b]; CTP [Maunders 1993, Novogrodsky 1966b]; GDP [Maunders 1993, Novogrodsky 1966b]; GTP [Maunders 1993, Novogrodsky 1966b]; UDP [Maunders 1993, Novogrodsky 1966b]; UTP [Maunders 1993, Novogrodsky 1966b]
Metals and ions in Escherichia phage T2: Mg2+ [Maunders 1993, Novogrodsky 1966a]; Mn2+ [Maunders 1993]; Ca2+ (divalent cation required, slight activation in absence of MgCl2) [Novogrodsky 1966b]; Ca2+ (inhibition in combination with MgCl2) [Novogrodsky 1966b]; Co2+ (Mg2+, Mn2+, Zn2+ and Co2+ are equally effective in activation) [Novogrodsky 1966b]; divalent cations (absolutely required) [Novogrodsky 1966b]; divalent cations (Mg2+, Mn2+, Zn2+, Co2+ are equally effective) [Novogrodsky 1966b]; Mg2+ (Mg2+, Mn2+, Zn2+ and Co2+ are equally effective) [Novogrodsky 1966b]; Mn2+ (Mg2+, Mn2+, Zn2+ and Co2+ are equally effective) [Novogrodsky 1966b]; Ni2+ (slight activation in absence of MgCl2, inhibition in combination with MgCl2) [Novogrodsky 1966b]; Zn2+ (Mg2+, Mn2+, Zn2+ and Co2+ are equally effective in activation) [Novogrodsky 1966b]
Activators (+) in Escherichia phage T2: polyamines (stimulate) [Maunders 1993]
Inhibitors (-) in Escherichia phage T2: diphosphate [Maunders 1993, Novogrodsky 1966b]; phosphate [Maunders 1993, Novogrodsky 1966b]; chloramphenicol (inhibits the formation of enzyme in cells cotransfected with bacteriophage and chloramphenicol) [Novogrodsky 1966a]; Ca2+ (inhibits in combination with MgCl2, stimulates without MgCl2) [Novogrodsky 1966b]; Cu2+ (inhibits in presence of CuCl2) [Novogrodsky 1966b]; Maleate [Novogrodsky 1966b]; Ni2+ (inhibits in combination with MgCl2, stimulates without MgCl2) [Novogrodsky 1966b]
KM in Escherichia phage T2: 0.014 mM for ATP [Maunders 1993]; 0.015 mM for UTP [Maunders 1993]; 0.025 mM for CTP [Maunders 1993]; 0.033 mM for GTP [Maunders 1993]; 0.1 mM for Mn2+ (pH 6.0, 37°C) [Novogrodsky 1966b]; 0.5 mM for Mg2+ (pH 6.0, 37°C) [Novogrodsky 1966b]
pH optimum in Escherichia phage T2: 6 (assay at) [Novogrodsky 1966a]; 6-9 (broad optimum) [Novogrodsky 1966b]
pH range in Escherichia phage T2: 5-9.5 (about 50% of activity maximum at pH 5.0 and pH 9.5) [Novogrodsky 1966b]
Temperature optimum in Escherichia phage T2: 37 °C [Maunders 1993]; 38 °C (assay at) [Novogrodsky 1966a]; 37 °C (assay at) [Novogrodsky 1966b]
Thermal stability in Escherichia phage T2: 25 °C (marked temperature lability in absence of substrate) [Maunders 1993, Novogrodsky 1966a]; 37 °C [Maunders 1993, Novogrodsky 1966a]; protection against heat inactivation by substrates, e.g. calf thymus DNA and ribosomal RNA, both micrococcal nuclease-treated, and 3'-AMP [Novogrodsky 1966b]; 37 °C (activity is completely lost without substrates) [Novogrodsky 1966b]
Stability in Escherichia phage T2: freezing and thawing reduces activity after 1 cycle by 60% [Maunders 1993, Novogrodsky 1966a]; greatest protection from heat inactivation with substrates for the kinase, e.g. thymus DNA and ribosomal RNA, both micrococcal nuclease-treated and 3'-AMP [Novogrodsky 1966b]
Storage in Escherichia phage T2: 0°C, partially purified ammonium sulfate fraction, stable for more than 1 year [Novogrodsky 1966a]; 0°C, purified protein, concentration 0.014 mg/ml, stable for 5 months [Novogrodsky 1966a]

Enzyme: EC 2.7.1.78: polynucleotide 5'-hydroxyl-kinase.
Names used in Rattus norvegicus: enzyme also possesses a 3'-phosphatase activity [Habraken 1988, Habraken 1983, Maunders 1993, Karimi-Busheri 1997]
Protein in Bos taurus: calf [Maunders 1993, Tamura 1981, Austin 1978, Prinos 1995, Karimi-Busheri 1997]
Names used in Bos taurus: enzyme also possesses a 3'-phosphatase activity [Maunders 1993, Karimi-Busheri 1997]
Protein in Acetivibrio thermocellus: studied in [Keppetipola 2006a, Keppetipola 2006b]; bifunctional polynucleotide kinase/2',3'-cyclic nucleotide phosphodiesterase [Keppetipola 2007]; Cthe_2768 (A3DJ38) [Wang 2012, Das 2013b, Das 2014]
Names used in Acetivibrio thermocellus: PNKP [Keppetipola 2006a, Keppetipola 2006b, Wang 2012]; polynucleotide kinase/phosphatase [Keppetipola 2006a]; 5' polynucleotide kinase [Keppetipola 2006b]; polynucleotide kinase-phosphatase (catalyzes ATP-dependent phosphorylation of 5'-OH termini of DNA or RNA polynucleotides and Ni2+/Mn2+-dependent dephosphorylation of 2',3' cyclic phosphate, 2'-phosphate, and 3'-phosphate ribonucleotides) [Keppetipola 2006b]; 5'-OH polynucleotide kinase [Wang 2012]; PNKP (the enzyme is composed of three catalytic modules: an N-terminal 5'-OH polynucleotide kinase, a central 2',3' phosphatase, and a C-terminal ligase polynucleotide kinase) [Das 2013b]; PNK [Das 2014]; polynucleotide kinase [Das 2014]
Protein in Mus musculus: studied in [Sertic-Pritsos 1984, Weinfeld 2011, Schellenberg 2011]; Pnkp (Q9JLV6) [Bernstein 2005, Freschauf 2009]; Pnkp (Q9JLV6) (bifunctional polynucleotide phosphatase/kinase, cf. 3.1.3.32) [Shimada 2015]
Names used in Mus musculus: mPNKP [Freschauf 2009]; PNKP [Freschauf 2009, Weinfeld 2011, Schellenberg 2011]; polynucleotide kinase/phosphatase [Freschauf 2009, Weinfeld 2011, Schellenberg 2011]; PNK [Schellenberg 2011]
Protein in Escherichia phage T2: from infected Escherichia coli [Maunders 1993, Novogrodsky 1966a, Novogrodsky 1966b]

References:
[Habraken 1988] Habraken, Y.; Verly, W.G. Further purification and characterization of the DNA 3-phosphatase from rat-liver chromatin which is also a polynucleotide 5-hydroxyl kinase (1988), Eur. J. Biochem., 171, 59-66.
[Habraken 1983] Habraken, Y.; Verly, W.G. The DNA 3-phosphatase and 5-hydroxyl kinase of rat liver chromatin (1983), FEBS Lett., 160, 46-50.
[Maunders 1993] Maunders, M.J. Polynucleotide kinase (EC 2.7.1.78) (1993), Methods Mol. Biol., 16, 343-357.
[Novogrodsky 1966a] Novogrodsky, A.; Hurwitz, J. The enzymatic phosphorylation of ribonucleic acid and deoxyribonucleic acid. I. Phosphorylation at 5-hydroxyl termini (1966), J. Biol. Chem., 241, 2923-2932.
[Novogrodsky 1966b] Novogrodsky, A.; Tal, M.; Traub, A.; Hurwitz, J. The enzymatic phosphorylation of ribonucleic acid and deoxyribonucleic acid. II. Further properties of the 5-hydroxyl polynucleotide kinase (1966), J. Biol. Chem., 241, 2933-2943.
[Fejes 1980] Fejes, E.; Denes, G. Purification and some properties of polynucleotide kinase from rat liver nuclei (1980), Acta Biochim. Biophys. Acad. Sci. Hung., 15, 275-285.
[Teraoka 1975] Teraoka, H.; Mizuta, K.; Sato, F.; Shimoyachi, M.; Tsukada, K. Polynucleotide kinase from rat-liver nuclei. Purification and properties (1975), Eur. J. Biochem., 58, 297-302.
[Tamura 1981] Tamura, S.; Teraoka, H.; Tsukada, K. Characterization of DNA kinase from calf thymus (1981), Eur. J. Biochem., 115, 449-453.
[Pheiffer 1979] Pheiffer, B.H.; Zimmerman, S.B. Deoxyribonucleic acid kinase from nuclei of rat liver: mechanism, reversal, and inhibitors of the reaction (1979), Biochemistry, 18, 2960-2963.
[Sertic-Pritsos 1984] Sertic-Pritsos, K.; Vinocour, M.; Winicov, I. 5-Hydroxyl RNA kinase from mouse L cells (1984), Eur. J. Biochem., 144, 47-55.
[Bosdal 1985] Bosdal, T.; Lillehaug, J.R. Purification and kinetic properties of polynucleotide kinase from rat testes (1985), Biochim. Biophys. Acta, 840, 280-286.
[Levin 1976] Levin, C.J.; Zimmerman, S.B. A deoxyribonucleic acid kinase from nuclei of rat liver. Purification and properties (1976), J. Biol. Chem., 251, 1767-1774.
[Austin 1978] Austin, G.E.; Sirakoff, D.; Roop, B.; Moyer, G.H. Purification and properties of polynucleotide kinase of calf thymus (1978), Biochim. Biophys. Acta, 522, 412-422.
[Prinos 1995] Prinos, P.; Slack, C.; Lasko, D.D. 5' Phosphorylation of DNA in mammalian cells: identification of a polymin P-precipitable polynucleotide kinase (1995), J. Cell. Biochem., 58, 115-131.
[Karimi-Busheri 1997] Karimi-Busheri, F.; Weinfeld, M. Purification and substrate specificity of polydeoxyribonucleotide kinases isolated from calf thymus and rat liver (1997), J. Cell. Biochem., 64, 258-272.
[Bernstein 2005] Bernstein, N.K.; Williams, R.S.; Rakovszky, M.L.; Cui, D.; Green, R.; Karimi-Busheri, F.; Mani, R.S.; Galicia, S.; Koch, C.A.; Cass, C.E.; Durocher, D.; Weinfeld, M.; Glover, J.N. The molecular architecture of the mammalian DNA repair enzyme, polynucleotide kinase (2005), Mol. Cell, 17, 657-670.
[Keppetipola 2006a] Keppetipola, N.; Shuman, S. Distinct enzymic functional groups are required for the phosphomonoesterase and phosphodiesterase activities of Clostridium thermocellum polynucleotide kinase/phosphatase (2006), J. Biol. Chem., 281, 19251-19259.
[Keppetipola 2006b] Keppetipola, N.; Shuman, S. Mechanism of the phosphatase component of Clostridium thermocellum polynucleotide kinase-phosphatase (2006), RNA, 12, 73-82.
[Keppetipola 2007] Keppetipola, N.; Shuman, S. Characterization of the 2,3 cyclic phosphodiesterase activities of Clostridium thermocellum polynucleotide kinase-phosphatase and bacteriophage lambda phosphatase (2007), Nucleic Acids Res., 35, 7721-7732.
[Freschauf 2009] Freschauf, G.K.; Karimi-Busheri, F.; Ulaczyk-Lesanko, A.; Mereniuk, T.R.; Ahrens, A.; Koshy, J.M.; Rasouli-Nia, A.; Pasarj, P.; Holmes, C.F.; Rininsland, F.; Hall, D.G.; Weinfeld, M. Identification of a small molecule inhibitor of the human DNA repair enzyme polynucleotide kinase/phosphatase (2009), Cancer Res., 69, 7739-7746.
[Weinfeld 2011] Weinfeld, M.; Mani, R.S.; Abdou, I.; Aceytuno, R.D.; Glover, J.N. Tidying up loose ends: the role of polynucleotide kinase/phosphatase in DNA strand break repair (2011), Trends Biochem. Sci., 36, 262-271.
[Schellenberg 2011] Schellenberg, M.; Williams, R. DNA end processing by polynucleotide kinase/phosphatase (2011), Proc. Natl. Acad. Sci. USA, 108, 20855-20856.
[Wang 2012] Wang, L.K.; Das, U.; Smith, P.; Shuman, S. Structure and mechanism of the polynucleotide kinase component of the bacterial Pnkp-Hen1 RNA repair system (2012), RNA, 18, 2277-2286.
[Das 2013b] Das, U.; Wang, L.K.; Smith, P.; Shuman, S. Structural and biochemical analysis of the phosphate donor specificity of the polynucleotide kinase component of the bacterial pnkp-hen1 RNA repair system (2013), Biochemistry, 52, 4734-4743.
[Das 2014] Das, U.; Wang, L.K.; Smith, P.; Munir, A.; Shuman, S. Structures of bacterial polynucleotide kinase in a Michaelis complex with nucleoside triphosphate (NTP)-Mg2+ and 5-OH RNA and a mixed substrate-product complex with NTP-Mg2+ and a 5-phosphorylated oligonucleotide (2014), J. Bacteriol., 196, 4285-4292.
[Shimada 2015] Shimada, M.; Dumitrache, L.C.; Russell, H.R.; McKinnon, P.J. Polynucleotide kinase-phosphatase enables neurogenesis via multiple DNA repair pathways to maintain genome stability (2015), EMBO J., 34, 2465-2480 .